Reactions and enzymes of one metabolic pathway
- gibberellin 2beta-dioxygenase (EC 1.14.11.13) [Arabidopsis thaliana GA2OX1, GA2OX2, GA2OX3, GA2OX4, GA2OX6, GA2OX7, GA2OX8]: gibberellin 1 + 2-oxoglutarate + O2 = 2beta-hydroxygibberellin 1 + succinate + CO2
   note: natural substrates
   ids: KEGG R03008; MetaCyc RXN-115; BRENDA BR40456,BS370266
-  (EC 1.14.11); gibberellin 2beta-dioxygenase (EC 1.14.11.13) [Arabidopsis thaliana GA2OX1, GA2OX2, GA2OX3, GA2OX4, GA2OX6, GA2OX7, GA2OX8]: Gibberellin A20 + 2-Oxoglutarate + Oxygen <=> Gibberellin A29 + Succinate + CO2
   note: GA 2-oxidase (2-oxoglutarate dependent dioxygenases)   Ref:1. Plant Cell Physiol. 41(3): 251-257 (2000); natural substrates
   ids: KEGG R03809; MetaCyc RXN-113
-  (EC 1.14.11); gibberellin 2beta-dioxygenase (EC 1.14.11.13) [Arabidopsis thaliana GA2OX1, GA2OX2, GA2OX3, GA2OX4, GA2OX6, GA2OX7, GA2OX8]: Gibberellin A9 + 2-Oxoglutarate + Oxygen <=> Gibberellin A51 + Succinate + CO2
   note: GA 2-oxidase(2-oxoglutarate dependent dioxygenase),GA2ox; natural substrates
   ids: KEGG R06337; MetaCyc RXN-171
-  (EC 1.14.11); gibberellin 2beta-dioxygenase (EC 1.14.11.13) [Arabidopsis thaliana GA2OX1, GA2OX2, GA2OX3, GA2OX4, GA2OX6, GA2OX7, GA2OX8]: Gibberellin A4 + 2-Oxoglutarate + Oxygen <=> Gibberellin A34 + Succinate + CO2
   note: GA 2-oxidase(2-oxoglutarate dependent dioxygenase),GA2ox; natural substrates
   ids: KEGG R06338; MetaCyc RXN-6550
-  (EC 1.14.20): gibberellin A29 + 2-oxoglutarate + dioxygen = H+ + gibberellin A29-catabolite + succinate + CO2 + H2O
   note: natural substrates
   ids: MetaCyc RXN-114
-  (EC 1.14.20): gibberellin A8 + 2-oxoglutarate + dioxygen = H+ + gibberellin A8-catabolite + succinate + CO2 + H2O
   note: natural substrates
   ids: MetaCyc RXN-118
-  (EC 1.14.20): gibberellin A51 + 2-oxoglutarate + dioxygen = H+ + gibberellin A51-catabolite + succinate + CO2 + H2O
   note: natural substrates
   ids: MetaCyc RXN-172
-  (EC 1.14.20): gibberellin A34 + 2-oxoglutarate + dioxygen = H+ + gibberellin A34-catabolite + succinate + CO2 + H2O
   note: natural substrates
   ids: MetaCyc RXN-292
-  (EC 1.14.11): H+ + gibberellin A44 (closed lactone form) + 2-oxoglutarate + dioxygen = gibberellin A98 + succinate + CO2
   note: natural substrates
   ids: MetaCyc RXN-886
-  (EC 1.14.11): gibberellin A12 + 2-oxoglutarate + dioxygen = gibberellin A110 + succinate + CO2
   note: natural substrates
   ids: MetaCyc RXN-947
-  (EC 1.14.11): gibberellin A53 + 2-oxoglutarate + dioxygen = gibberellin A97 + succinate + CO2
   note: natural substrates
   ids: MetaCyc RXN-991
Gene names in square brackets are Swiss-Prot proteins with that EC number.

Pathway: gibberellin inactivation I (2beta-hydroxylation) (MetaCyc pathway; reactions matched in BKMS-react)